Levosemotiadil fumarate (JAN)
KEGG drug D09833

Efficacy
  Antiarrhythmic, Vasodilator, Calcium channel blocker, Sodium channel blocker

Targets
  CACNA1-L
  SCN1A
  SCN2A
  SCN3A
  SCN4A
  SCN5A
  SCN8A
  SCN9A
  SCN10A
  SCN11A

Pathways of the targets
  cAMP signaling pathway (hsa04024)
  Cardiac muscle contraction (hsa04260)
  Adrenergic signaling in cardiomyocytes (hsa04261)
  Vascular smooth muscle contraction (hsa04270)

Classification
  Target-based classification of drugs > Ion channels > Voltage-gated ion channels > Sodium channels > SCN1A
  Target-based classification of drugs > Ion channels > Voltage-gated ion channels > Sodium channels > SCN2A
  Target-based classification of drugs > Ion channels > Voltage-gated ion channels > Sodium channels > SCN3A
  Target-based classification of drugs > Ion channels > Voltage-gated ion channels > Sodium channels > SCN4A
  Target-based classification of drugs > Ion channels > Voltage-gated ion channels > Sodium channels > SCN5A
  Target-based classification of drugs > Ion channels > Voltage-gated ion channels > Sodium channels > SCN8A
  Target-based classification of drugs > Ion channels > Voltage-gated ion channels > Sodium channels > SCN9A
  Target-based classification of drugs > Ion channels > Voltage-gated ion channels > Sodium channels > SCN10A
  Target-based classification of drugs > Ion channels > Voltage-gated ion channels > Sodium channels > SCN11A
  Target-based classification of drugs > Ion channels > Voltage-gated ion channels > Calcium channels > CACNA1-L

Cross-references
  PubChem: 124490572
